Pathway figure: Early p38 Activation Regulated by MKP-1 Is Determinant for High Levels of IL-10 Expression Through TLR2 Activation
Paper: Early p38 Activation Regulated by MKP-1 Is Determinant for High Levels of IL-10 Expression Through TLR2 Activation. Sara Francisco, et al. Front Immunol. 2021;12:660065. PMC8256158, F7
Possible Homo sapiens genes, matched automatically to the figure's text: TLR2, TLR6, STAT3, JAK1, SP1, TNF, TLR4
Possible Mus musculus genes, matched automatically to the figure's text: Tlr2, Tlr6, Stat3, Jak1, Sp1, Tnf, Tlr4

Caption: Hypothetical model of the molecular events leading to high IL-10 levels in response to TLR2 ligands. TLR2 ligands such as Pam3CSK4 or FSL-1 activate NF-κB, ERK and p38 earlier and faster (≈ 3 min) compared to LPS (≈ 30-60 min), allowing a faster induction of cytokines such as TNF-α, IL-12, IL-6 and IL-10 by ERK. The earlier induction of MKP-1 by TLR2 activation contributes for upregulation of pro-inflammatory cytokines and MKP-1 can dephosphorylate p38. On the other hand, the early TLR2-mediated p38 induction contributes for later and high IL-10 levels of expression through activation of transcription factors such as SP1, CREB, AP1 and c-MAF. Consequently, IL-10 activates the STAT3 pathway, which amplifies IL-10 production and regulates pro-inflammatory cytokine induction.
